KCNMB1: innate immunity interactions
Curated in InnateDB. Organism: Homo sapiens.

- EP300 interacts with KCNMB1 (physical association; KCNMB1 dna). chromatin immunoprecipitation assay, smooth muscle cell, pulmonary artery smooth muscle cell, PMID 22114151
- HIF1A interacts with KCNMB1 (physical association; KCNMB1 dna). chromatin immunoprecipitation assay, smooth muscle cell, pulmonary artery smooth muscle cell, PMID 22114151